EC 3.4.21.6: coagulation factor Xa (BRENDA) (part 9 of 18)
Reaction: selective cleavage of Arg-/-Thr and then Arg-/-Ile bonds in prothrombin to form thrombin

Inhibitors (-) (continued):
- methyl 4'-(3-[[(6-chloronaphthalen-2-yl)sulfonyl][2-(4-methylpiperazin-1-yl)-2-oxoethyl]amino]-2-oxopiperidin-1-yl)-3'-fluorobiphenyl-2-sulfinate; Homo sapiens [Smallheer 2008]
- methyl 4'-(3-[[(6-chloronaphthalen-2-yl)sulfonyl]amino]-2-oxopiperidin-1-yl)-3'-fluorobiphenyl-2-sulfinate; Homo sapiens [Smallheer 2008]
- methyl 4'-(3-[[(7-chloronaphthalen-2-yl)sulfonyl]methyl]-2-oxopiperidin-1-yl)-3'-fluorobiphenyl-2-sulfinate; Homo sapiens [Smallheer 2008]
- methyl 4'-([[4-amino-3-(iminomethyl)-1-(4-methoxyphenyl)-1H-pyrazol-5-yl]carbonyl]amino)-3'-fluorobiphenyl-2-sulfinate; Homo sapiens [Fevig 2006]
- methyl 4'-[1-(2-amino-4-methoxyphenyl)-7-oxo-3-(trifluoromethyl)-1,4,5,7-tetrahydro-6H-pyrazolo[3,4-c]pyridin-6-yl]biphenyl-2-sulfinate; Homo sapiens [Pinto 2006]
- methyl 4'-[1-(2-carbamoyl-4-methoxyphenyl)-7-oxo-3-(trifluoromethyl)-1,4,5,7-tetrahydro-6H-pyrazolo[3,4-c]pyridin-6-yl]biphenyl-2-sulfinate; Homo sapiens [Pinto 2006]
- methyl 4'-[1-(2-carbamoylphenyl)-7-oxo-3-(trifluoromethyl)-1,4,5,7-tetrahydro-6H-pyrazolo[3,4-c]pyridin-6-yl]biphenyl-2-sulfinate; Homo sapiens [Pinto 2006]
- methyl 4'-[1-(4-methoxyphenyl)-7-oxo-3-(trifluoromethyl)-1,4,5,7-tetrahydro-6H-pyrazolo[3,4-c]pyridin-6-yl]biphenyl-2-sulfinate; Homo sapiens [Pinto 2006]
- methyl 4'-[1-[2-[(aminooxy)sulfinyl]-4-methoxyphenyl]-7-oxo-3-(trifluoromethyl)-1,4,5,7-tetrahydro-6H-pyrazolo[3,4-c]pyridin-6-yl]biphenyl-2-sulfinate; Homo sapiens [Pinto 2006]
- methyl 4'-[1-[2-[(aminooxy)sulfinyl]phenyl]-7-oxo-3-(trifluoromethyl)-1,4,5,7-tetrahydro-6H-pyrazolo[3,4-c]pyridin-6-yl]biphenyl-2-sulfinate; Homo sapiens [Pinto 2006]
- methyl 4'-[3-([(6-chloronaphthalen-2-yl)sulfonyl][2-[(2-hydroxyethyl)(methyl)amino]-2-oxoethyl]amino)-2-oxopiperidin-1-yl]-3'-fluorobiphenyl-2-sulfinate; Homo sapiens [Smallheer 2008]
- methyl 4'-[3-([(6-chloronaphthalen-2-yl)sulfonyl][2-[methyl(1-methylpiperidin-4-yl)amino]-2-oxoethyl]amino)-2-oxopiperidin-1-yl]-3'-fluorobiphenyl-2-sulfinate; Homo sapiens [Smallheer 2008]
- methyl 4'-[3-[(cyclohexylsulfonyl)methyl]-2-oxopiperidin-1-yl]-3'-fluorobiphenyl-2-sulfinate; Homo sapiens [Smallheer 2008]
- methyl 4-[[(5-chloro-1H-indol-2-yl)carbonyl]amino]-3-[[(5-methyl-4,5,6,7-tetrahydro[1,3]thiazolo[5,4-c]pyridin-2-yl)carbonyl]amino]butanoate; Homo sapiens [Yoshikawa 2011]
- methyl 6-[2'-[(aminooxy)sulfinyl]biphenyl-4-yl]-1-(4-methoxyphenyl)-7-oxo-4,5,6,7-tetrahydro-1H-pyrazolo[4,3-d]pyrimidine-3-carboxylate; Homo sapiens [Fevig 2006]
- methyl [3-(3-carbamimidoylphenyl)-4-[(2'-sulfamoylbiphenyl-4-yl)carbamoyl]-4,5-dihydro-1,2-oxazol-5-yl]acetate; Homo sapiens [Pinto 2010]
- methyl [3-[6-[2'-[(dimethylamino)methyl]biphenyl-4-yl]-7-oxo-3-(trifluoromethyl)-4,5,6,7-tetrahydro-1H-pyrazolo[3,4-c]pyridin-1-yl]phenyl]amidosulfite; Homo sapiens [Pinto 2006]
- methyl N-[(6-chloronaphthalen-2-yl)sulfonyl]-N-[1-[3-fluoro-2'-(methoxysulfinyl)biphenyl-4-yl]-2-oxopiperidin-3-yl]glycinate; Homo sapiens [Smallheer 2008]
- methyl N-[(6-chlorothieno[2,3-b]pyridin-2-yl)sulfonyl]-N-[2-oxo-1-[4-(2-oxopyridin-1(2H)-yl)phenyl]piperidin-3-yl]glycinate; Homo sapiens [Smallheer 2008]
- N-(2,4-dichlorophenyl)-4-(2,2,4,7-tetramethyl-1,2,3,4-tetrahydroquinolin-6-yl)pyrimidin-2-amine (1% activity at 0.03 mM); Homo sapiens [Ilin 2019]
- N-(2-[[(5-chloro-1H-indol-2-yl)carbonyl](methyl)amino]ethyl)-5-methyl-4,5,6,7-tetrahydro[1,3]thiazolo[5,4-c]pyridine-2-carboxamide; Homo sapiens [Yoshikawa 2011]
- N-(2-[[(5-chloro-1H-indol-2-yl)carbonyl](methyl)amino]ethyl)-N,5-dimethyl-4,5,6,7-tetrahydro[1,3]thiazolo[5,4-c]pyridine-2-carboxamide; Homo sapiens [Yoshikawa 2011]
- N-(2-[[(5-chloro-1H-indol-2-yl)carbonyl]amino]ethyl)-5-methyl-4,5,6,7-tetrahydro[1,3]thiazolo[5,4-c]pyridine-2-carboxamide; Homo sapiens [Yoshikawa 2011]
- N-(2-[[(5-chloro-1H-indol-2-yl)carbonyl]amino]ethyl)-N,5-dimethyl-4,5,6,7-tetrahydro[1,3]thiazolo[5,4-c]pyridine-2-carboxamide; Homo sapiens [Yoshikawa 2011]
- N-(2-[[(5-chloro-1H-indol-2-yl)carbonyl]amino]phenyl)-5-methyl-4,5,6,7-tetrahydro[1,3]thiazolo[5,4-c]pyridine-2-carboxamide; Homo sapiens [Yoshikawa 2011]
- N-(2-chlorophenyl)-2-{[4-(4-methyl-1,4-diazepan-1-yl)benzoyl]amino}benzamide (11% inhibition at 0.00136 mM); Homo sapiens [Ishihara 2015]
- N-(3-[[4'-(trifluoromethyl)biphenyl-4-yl]methoxy]phenyl)piperidine-4-carboxamide; Homo sapiens [de Candia 2009b]
- N-(3-chloro-4-methoxyphenyl)-2-{[4-(4-methyl-1,4-diazepan-1-yl)benzoyl]amino}benzamide (39% inhibition at 0.00136 mM); Homo sapiens [Ishihara 2015]
- N-(3-chlorophenyl)-2-{[4-(4-methyl-1,4-diazepan-1-yl)benzoyl]amino}benzamide (76% inhibition at 0.00136 mM); Homo sapiens [Ishihara 2015]
- N-(3-methoxyphenyl)-2-{[4-(4-methyl-1,4-diazepan-1-yl)benzoyl]amino}benzamide (40% inhibition at 0.00136 mM); Homo sapiens [Ishihara 2015]
- N-(4-butoxyphenyl)piperidine-3-carboxamide (slight inhibition); Homo sapiens [de Candia 2009b]
- N-(4-carbamoyl-2-(3,4,5-trimethoxybenzamido)phenyl)-2-oxo-1-phenyl-1,2-di-hydropyridine-4-carboxamide; Homo sapiens [Yang 2015]
- N-(4-carbamoyl-2-(4-(2-oxopyridin-1(2H)-yl)benzamido)phenyl)-3,4,5-trimethoxybenzamide; Homo sapiens [Yang 2015]
- N-(4-chlorophenyl)-2-{[4-(4-methyl-1,4-diazepan-1-yl)benzoyl]amino}benzamide (complete inhibition at 0.00136 mM); Homo sapiens [Ishihara 2015]
- N-(4-ethylphenyl)-2-{[4-(4-methyl-1,4-diazepan-1-yl)benzoyl]amino}benzamide (15% inhibition at 0.00136 mM); Homo sapiens [Ishihara 2015]
- N-(5-carbamoyl-2-(4-(2-oxopiperidin-1-yl)benzamido)phenyl)-3,4,5-trimethoxybenzamide; Homo sapiens [Yang 2015]
- N-(5-carbamoyl-2-(4-(2-oxopyridin-1(2H)-yl)benzamido)phenyl)-3,4,5-trimethoxybenzamide; Homo sapiens [Yang 2015]
- N-(5-carbamoyl-2-(4-(2-oxopyridin-1(2H)-yl)benzamido)phenyl)-3,4-dichlorobenzamide; Homo sapiens [Yang 2015]
- N-(5-carbamoyl-2-(4-(2-oxopyridin-1(2H)-yl)benzamido)phenyl)-3,4-dimethoxybenzamide (highly potent, selective, direct inhibitor); Homo sapiens [Yang 2015]
- N-(5-carbamoyl-2-(4-(2-oxopyridin-1(2H)-yl)benzamido)phenyl)-4-chlorobenzamide; Homo sapiens [Yang 2015]
- N-(5-carbamoyl-2-(4-(2-oxopyridin-1(2H)-yl)benzamido)phenyl)-4-fluorobenzamide; Homo sapiens [Yang 2015]
- N-(5-carbamoyl-2-(4-(2-oxopyridin-1(2H)-yl)benzamido)phenyl)-4-formamidobenzamide; Homo sapiens [Yang 2015]
- N-(5-carbamoyl-2-(4-(2-oxopyridin-1(2H)-yl)benzamido)phenyl)-4-methoxybenzamide; Homo sapiens [Yang 2015]
- N-(5-carbamoyl-2-(4-(2-oxopyridin-1(2H)-yl)benzamido)phenyl)-5-chlorothio-phene-2-carboxamide; Homo sapiens [Yang 2015]
- N-(5-carbamoyl-2-(4-(2-oxopyridin-1(2H)-yl)benzamido)phenyl)-6-chloronicotinamide; Homo sapiens [Yang 2015]
- N-(5-carbamoyl-2-(4-(2-oxopyridin-1(2H)-yl)benzamido)phenyl)benzo[d]oxa-zole-6-carboxamide; Homo sapiens [Yang 2015]
- N-(5-carbamoyl-2-(4-(2-oxopyrrolidin-1-yl)benzamido)phenyl)-3,4,5-trimethoxybenzamide; Homo sapiens [Yang 2015]
- N-(5-chloro-2-pyridyl)-3-hydroxy-2-[[4-(4-methyl-1,4-diazepan-1-yl)benzoyl]amino]benzamide; Homo sapiens [Ishihara 2015]
- N-(5-chloropyridin-2-yl)-2-[[4-(N,N-dimethylcarbamimidoyl)benzoyl]amino]-5-methoxybenzamide; Homo sapiens [Pinto 2010]
- N-(5-chloropyridin-2-yl)-2-[[4-(N,N-dimethylcarbamimidoyl)benzoyl]amino]benzamide; Homo sapiens [Pinto 2010]
- N-(5-chloropyridin-2-yl)-3-hydroxy-2-[[4-(1-methyl-4-oxo-1,4-dihydropyridin-3-yl)benzoyl]amino]benzamide; Homo sapiens [de Candia 2009a]
- N-(5-chloropyridin-2-yl)-N'-[(1S,2R,4S)-4-(dimethylcarbamoyl)-2-[[(5-methyl-4,5,6,7-tetrahydro[1,3]thiazolo[5,4-c]pyridin-2-yl)carbonyl]amino]cyclohexyl]ethanediamide; Homo sapiens [Pinto 2010]
- N-(5-chloropyridin-2-yl)-N'-[(1S,2R,4S)-4-(N,N-dimethylcarbamoyl)-2-(5-methyl-4,5,6,7-tetrahydrothiazolo[5,4-c]pyridine-2-carboxamido)-cyclohexyl]ethanediamine 4-toluenesulfonate monohydrate (i.e. DU-176b dose-dependently inhibits thrombus formation in a rat thrombosis model. Bleeding time in rats is not significantly prolonged at an antithrombotic dose); Rattus norvegicus [Furugohri 2008]
- N-(5-chloropyridin-2-yl)-N'-[(1S,2R,4S)-4-(N,N-dimethylcarbamoyl)-2-(5-methyl-4,5,6,7-tetrahydrothiazolo[5,4-c]pyridine-2-carboxamido)-cyclohexyl]ethanediamine 4-toluenesulfonate monohydrate (i.e. DU-176b. Dose-dependently inhibits thrombus formation in a rabbit thrombosis model); Oryctolagus cuniculus [Furugohri 2008]
- N-(5-chloropyridin-2-yl)-N'-[(1S,2R,4S)-4-(N,N-dimethylcarbamoyl)-2-(5-methyl-4,5,6,7-tetrahydrothiazolo[5,4-c]pyridine-2-carboxamido)-cyclohexyl]ethanediamine 4-toluenesulfonate monohydrate (i.e. DU-176b. Presence prolongs the activated partial thromboplastin time, prothrombin time and thrombin time in plasma. It does not impair human platelet aggregation induced by ADP or thromboxane A2 receptor agonist U46619. Thrombin-induced platelet aggregation is inhibited with IC50 value of 2.9 microM); Homo sapiens [Furugohri 2008]
- N-(5-chloropyridin-2-yl)-N'-[(3R,4S)-1-formyl-3-[[(5-methyl-4,5,6,7-tetrahydro[1,3]thiazolo[5,4-c]pyridin-2-yl)carbonyl]amino]piperidin-4-yl]ethanediamide; Homo sapiens [de Candia 2009a]
- N-(5-chloropyridin-2-yl)-N'-[4-(3-oxomorpholin-4-yl)phenyl]pyrazine-2,3-dicarboxamide; Homo sapiens [de Candia 2009a]
- N-(5-chlorothiophen-2-yl)-N'-[(3R,4S)-1-formyl-3-[[(5-methyl-4,5,6,7-tetrahydro[1,3]thiazolo[5,4-c]pyridin-2-yl)carbonyl]amino]piperidin-4-yl]ethanediamide; Homo sapiens [de Candia 2009a]
- N-(6-methoxypyridin-3-yl)-2-{[4-(4-methyl-1,4-diazepan-1-yl)benzoyl]amino}benzamide (7% inhibition at 0.00136 mM); Homo sapiens [Ishihara 2015]
- N-([1-[4-(3-[[(6-chloronaphthalen-2-yl)sulfonyl](2-methoxy-2-oxoethyl)amino]-2-oxopiperidin-1-yl)-3-fluorophenyl]-1H-imidazol-2-yl]methyl)-2-methoxy-N,N-dimethyl-2-oxoethanaminium; Homo sapiens [Smallheer 2008]
- N-([1-[4-(3-[[(6-chloronaphthalen-2-yl)sulfonyl]amino]-2-oxopiperidin-1-yl)-3-fluorophenyl]-1H-imidazol-2-yl]methyl)-2-methoxy-N,N-dimethyl-2-oxoethanaminium; Homo sapiens [Smallheer 2008]
- N-([3-(1,1'-biphenyl-4-yl)methoxy]phenyl)piperidine-4-carboxamide; Homo sapiens [de Candia 2009b]
- N-(benzylsulfonyl)-3-(1-carbamimidoylpiperidin-4-yl)-D-alanyl-N-[(2S)-5-carbamimidamido-1-hydroxypentan-2-yl]glycinamide; Homo sapiens [Pinto 2010]
- N-1-adamantylaminocarbonyl-D,L-3-amidinophenylalanine methyl ester; Bos taurus [Sperl 2000]
- N-1-adamantyloxycarbonyl-(R)-3-amidinophenylalanine-(2-phenyl)-1-ethylamide; Bos taurus [Sperl 2000]
- N-1-adamantyloxycarbonyl-(R)-D-3-amidinophenylalanine benzylamide; Bos taurus [Sperl 2000]
- N-1-adamantyloxycarbonyl-(R)-D-3-amidinophenylalanine methyl ester; Bos taurus [Sperl 2000]
- N-1-adamantyloxycarbonyl-(R)-L-3-amidinophenylalanine methyl ester; Bos taurus [Sperl 2000]
- N-1-adamantyloxycarbonyl-D,L-3-amidinophenylalanine; Bos taurus [Sperl 2000]
- N-1-adamantyloxycarbonyl-D,L-3-amidinophenylalanine methyl ester; Bos taurus [Sperl 2000]
- N-1-adamantyloxycarbonyl-D,L-3-amidinophenylalanine piperidine; Bos taurus [Sperl 2000]
- N-1-adamantyloxycarbonyl-D,L-4-amidinophenylalanine methyl ester; Bos taurus [Sperl 2000]
- N-1-adamantyloxycarbonyl-D,L-4-guanidinophenylalanine methyl ester; Bos taurus [Sperl 2000]
- N-9-fluorenemethyloxycarbonyl-D,L-3-amidinophenylalanine methyl ester; Bos taurus [Sperl 2000]
- N-[(1R)-1-(5-chloro-1H-benzimidazol-2-yl)-2-methoxyethyl]-3-methyl-2,3,4,5-tetrahydro-1H-3-benzazepine-7-carboxamide; Homo sapiens [de Candia 2009a]
- N-[(1R)-1-(5-chloro-1H-benzimidazol-2-yl)-2-methoxyethyl]-4-(3-oxomorpholin-4-yl)-3-(trifluoromethyl)benzamide; Homo sapiens [de Candia 2009a]
- N-[(1R)-2-(1'-methyl-4,4'-bipiperidin-1-yl)-2-oxo-1-phenylethyl]-1H-indole-6-carboxamide; Homo sapiens [Pinto 2010]
- N-[(1R)-2-(4-benzoylpiperidin-1-yl)-2-oxo-1-phenylethyl]-3-carbamimidoylbenzamide; Homo sapiens [Pinto 2010]
- N-[(1R)-2-[4-(1-methylpiperidin-4-yl)piperazin-1-yl]-2-oxo-1-phenylethyl]-1H-indole-6-carboxamide; Homo sapiens [Pinto 2010]
- N-[(1R,2R)-2-[[(5-chloro-1H-indol-2-yl)carbonyl]amino]cyclobutyl]-5-methyl-4,5,6,7-tetrahydro[1,3]thiazolo[5,4-c]pyridine-2-carboxamide; Homo sapiens [Nagata 2007]
- N-[(1R,2R)-2-[[(5-chloro-1H-indol-2-yl)carbonyl]amino]cycloheptyl]-5-methyl-4,5,6,7-tetrahydro[1,3]thiazolo[5,4-c]pyridine-2-carboxamide; Homo sapiens [Nagata 2007]
- N-[(1R,2R)-2-[[(5-chloro-1H-indol-2-yl)carbonyl]amino]cyclohexyl]-5-methyl-4,5,6,7-tetrahydro[1,3]thiazolo[5,4-c]pyridine-2-carboxamide; Homo sapiens [Nagata 2007, de Candia 2009a, Pinto 2010]
- N-[(1R,2R)-2-[[(5-chloro-1H-indol-2-yl)carbonyl]amino]cyclooctyl]-5-methyl-4,5,6,7-tetrahydro[1,3]thiazolo[5,4-c]pyridine-2-carboxamide; Homo sapiens [Nagata 2007]
- N-[(1R,2R)-2-[[(5-chloro-1H-indol-2-yl)carbonyl]amino]cyclopentyl]-5-methyl-4,5,6,7-tetrahydro[1,3]thiazolo[5,4-c]pyridine-2-carboxamide; Homo sapiens [Nagata 2007]
- N-[(1R,2R)-2-[[(5-chloro-1H-indol-2-yl)carbonyl]amino]cyclopropyl]-5-methyl-4,5,6,7-tetrahydro[1,3]thiazolo[5,4-c]pyridine-2-carboxamide; Homo sapiens [Nagata 2007]
- N-[(1R,2R)-2-[[(5-chloro-1H-indol-2-yl)sulfonyl]amino]cyclohexyl]-5-methyl-4,5,6,7-tetrahydro[1,3]thiazolo[5,4-c]pyridine-2-carboxamide; Homo sapiens [Nagata 2007]
- N-[(1R,2R)-2-[[(5-chloro-1H-indol-2-yl)sulfonyl]amino]cyclopentyl]-5-methyl-4,5,6,7-tetrahydro[1,3]thiazolo[5,4-c]pyridine-2-carboxamide; Homo sapiens [Nagata 2007]
- N-[(1R,2R)-2-[[(5-chloro-1H-indol-2-yl)sulfonyl]amino]cyclopropyl]-5-methyl-4,5,6,7-tetrahydro[1,3]thiazolo[5,4-c]pyridine-2-carboxamide; Homo sapiens [Nagata 2007]
- N-[(1R,2S)-2-[(1H-indol-2-ylcarbonyl)amino]cyclohexyl]-5-methyl-4,5,6,7-tetrahydro[1,3]thiazolo[5,4-c]pyridine-2-carboxamide (46% remaining rate after 5 min incubation with human liver microsomes); Homo sapiens [Nagata 2008]
- N-[(1R,2S)-2-[(1H-indol-2-ylcarbonyl)amino]cyclohexyl]-5-methyl-4,5,6,7-tetrahydro[1,3]thiazolo[5,4-c]pyridine-2-carboxamide (higher oral availability than compounds (1S,3R,4S)-4-[(1H-indol-2-ylcarbonyl)amino]-3-[[(5-methyl-4,5,6,7-tetrahydro[1,3]thiazolo[5,4-c]pyridin-2-yl)carbonyl]amino]cyclohexanecarboxylic acid, N-[(1R,2S,5S)-2-[(1H-indol-2-ylcarbonyl)amino]-5-(methylcarbamoyl)cyclohexyl]-5-methyl-4,5,6,7-tetrahydro[1,3]thiazolo[5,4-c]pyridine-2-carboxamide, less metabolically stable); Rattus norvegicus [Nagata 2008]
- N-[(1R,2S)-2-[[(5-chloro-1H-indol-2-yl)carbonyl]amino]-5-(dimethylcarbamoyl)cyclohexyl]-5-methyl-4,5,6,7-tetrahydro[1,3]thiazolo[5,4-c]pyridine-2-carboxamide; Homo sapiens [Pinto 2010]
- N-[(1R,2S)-2-[[(5-chloro-1H-indol-2-yl)carbonyl]amino]cyclohexyl]-5-methyl-4,5,6,7-tetrahydro[1,3]thiazolo[5,4-c]pyridine-2-carboxamide; Homo sapiens [de Candia 2009a, Pinto 2010]
- N-[(1R,2S,4R)-2-[[(5-chloro-1H-indol-2-yl)carbonyl]amino]-4-(dimethylcarbamoyl)cyclohexyl]-5-methyl-4,5,6,7-tetrahydro[1,3]thiazolo[5,4-c]pyridine-2-carboxamide; Homo sapiens [de Candia 2009a]
- N-[(1R,2S,5S)-2-[(1H-indol-2-ylcarbonyl)amino]-5-(methylcarbamoyl)cyclohexyl]-5-methyl-4,5,6,7-tetrahydro[1,3]thiazolo[5,4-c]pyridine-2-carboxamide (63% remaining rate after 5 min incubation with human liver microsomes); Homo sapiens [Nagata 2008]
- N-[(1R,2S,5S)-2-[(1H-indol-2-ylcarbonyl)amino]-5-(methylcarbamoyl)cyclohexyl]-5-methyl-4,5,6,7-tetrahydro[1,3]thiazolo[5,4-c]pyridine-2-carboxamide (less oral availability than compound N-[(1R,2S)-2-[(1H-indol-2-ylcarbonyl)amino]cyclohexyl]-5-methyl-4,5,6,7-tetrahydro[1,3]thiazolo[5,4-c]pyridine-2-carboxamide, more metabolically stable); Rattus norvegicus [Nagata 2008]
- N-[(1R,2S,5S)-2-[[(5-chloro-1H-indol-2-yl)carbonyl]amino]-5-(dimethylcarbamoyl)cyclohexyl]-5-methyl-4,5,6,7-tetrahydro[1,3]thiazolo[5,4-c]pyridine-2-carboxamide; Homo sapiens [Yoshikawa 2011]
- N-[(1R,2S,5S)-2-[[(5-chloroindol-2-yl)carbonyl]amino]-5-(dimethylcarbamoyl)cyclohexyl]-5-methyl-4,5,6,7-tetrahydrothiazolo[5,4-c]pyridine-2-carboxamide hydrochloride (potent inhibition, promising anticoagulant activity and good oral bioavailability); Homo sapiens [Nagata 2009]
- N-[(1R,2S,5S)-2-[[(5-chloroindol-2-yl)carbonyl]amino]-5-(dipropylcarbamoyl)cyclohexyl]-5-methyl-4,5,6,7-tetrahydrothiazolo[5,4-c]pyridine-2-carboxamide hydrochloride; Homo sapiens [Nagata 2009]
- N-[(1R,2S,5S)-2-[[(5-chloroindol-2-yl)carbonyl]amino]-5-[(2-hydroxyethyl)(methyl)carbamoyl]cyclohexyl]-5-methyl-4,5,6,7-tetrahydrothiazolo[5,4-c]pyridine-2-carboxamide hydrochloride; Homo sapiens [Nagata 2009]
- N-[(1R,2S,5S)-2-[[(5-chloroindol-2-yl)carbonyl]amino]-5-[(2-methoxyethyl)(methyl)carbamoyl]cyclohexyl]-5-methyl-4,5,6,7-tetrahydrothiazolo[5,4-c]pyridine-2-carboxamide hydrochloride; Homo sapiens [Nagata 2009]
- N-[(1S,2R)-2-[[(5-chloro-1H-indol-2-yl)carbonyl]amino]cyclobutyl]-5-methyl-4,5,6,7-tetrahydro[1,3]thiazolo[5,4-c]pyridine-2-carboxamide; Homo sapiens [Nagata 2007]
- N-[(1S,2R)-2-[[(5-chloro-1H-indol-2-yl)carbonyl]amino]cycloheptyl]-5-methyl-4,5,6,7-tetrahydro[1,3]thiazolo[5,4-c]pyridine-2-carboxamide; Homo sapiens [Nagata 2007]
- N-[(1S,2R)-2-[[(5-chloro-1H-indol-2-yl)carbonyl]amino]cyclohexyl]-5-methyl-4,5,6,7-tetrahydro[1,3]thiazolo[5,4-c]pyridine-2-carboxamide; Homo sapiens [Nagata 2007]
- N-[(1S,2R)-2-[[(5-chloro-1H-indol-2-yl)carbonyl]amino]cyclooctyl]-5-methyl-4,5,6,7-tetrahydro[1,3]thiazolo[5,4-c]pyridine-2-carboxamide; Homo sapiens [Nagata 2007]
- N-[(1S,2R)-2-[[(5-chloro-1H-indol-2-yl)carbonyl]amino]cyclopentyl]-5-methyl-4,5,6,7-tetrahydro[1,3]thiazolo[5,4-c]pyridine-2-carboxamide; Homo sapiens [Nagata 2007]
- N-[(1S,2R)-2-[[(5-chloro-1H-indol-2-yl)carbonyl]amino]cyclopropyl]-5-methyl-4,5,6,7-tetrahydro[1,3]thiazolo[5,4-c]pyridine-2-carboxamide; Homo sapiens [Nagata 2007]
- N-[(1S,2R)-2-[[(5-chloro-1H-indol-2-yl)sulfonyl]amino]cyclohexyl]-5-methyl-4,5,6,7-tetrahydro[1,3]thiazolo[5,4-c]pyridine-2-carboxamide; Homo sapiens [Nagata 2007]
- N-[(1S,2R)-2-[[(5-chloro-1H-indol-2-yl)sulfonyl]amino]cyclopentyl]-5-methyl-4,5,6,7-tetrahydro[1,3]thiazolo[5,4-c]pyridine-2-carboxamide; Homo sapiens [Nagata 2007]
- N-[(1S,2R)-2-[[(5-chloro-1H-indol-2-yl)sulfonyl]amino]cyclopropyl]-5-methyl-4,5,6,7-tetrahydro[1,3]thiazolo[5,4-c]pyridine-2-carboxamide; Homo sapiens [Nagata 2007]
- N-[(2-[[(4-carbamimidoylphenyl)amino]methyl]-1-methyl-1H-benzimidazol-5-yl)carbonyl]-N-pyridin-2-yl-b-alanine; Homo sapiens [Pinto 2010]
- N-[(2S)-1-[(2R)-2-[[2-(aminomethyl)-5-chlorobenzyl]carbamoyl]pyrrolidin-1-yl]-4-(1-oxidopyridin-2-yl)-1-oxobutan-2-yl]glycine; Homo sapiens [de Candia 2009a]
- N-[(2S)-1-[(2R)-2-[[2-(aminomethyl)-5-chlorobenzyl]carbamoyl]pyrrolidin-1-yl]-4-(4-hydroxyphenyl)-1-oxobutan-2-yl]glycine; Homo sapiens [de Candia 2009a]
- N-[(2S)-5-carbamimidamido-1-(2,3-dihydro-1,3-thiazol-2-yl)-1-oxopentan-2-yl]-2-[4-[(4-chlorophenyl)sulfonyl]-2-oxopiperazin-1-yl]acetamide; Homo sapiens [Pinto 2010]
- N-[(3aR,7aR)-2-[3-(2-amino-2-iminoethoxy)benzyl]-1,3-dioxooctahydro-1H-isoindol-4-yl]-5-chlorothiophene-2-carboxamide; Homo sapiens [Pinto 2010]
- N-[(3R,4S)-1-acetyl-3-[[(5-methyl-4,5,6,7-tetrahydro[1,3]thiazolo[5,4-c]pyridin-2-yl)carbonyl]amino]piperidin-4-yl]-N'-(5-chloropyridin-2-yl)ethanediamide; Homo sapiens [de Candia 2009a]
- N-[(3R,4S)-4-[[(5-chloro-1H-indol-2-yl)carbonyl]amino]-1-[(dimethylamino)oxy]piperidin-3-yl]-5-methyl-4,5,6,7-tetrahydro[1,3]thiazolo[5,4-c]pyridine-2-carboxamide; Homo sapiens [Pinto 2010]
- N-[(3R,4S)-4-[[(5-chloro-1H-indol-2-yl)carbonyl]amino]-1-methoxypiperidin-3-yl]-5-methyl-4,5,6,7-tetrahydro[1,3]thiazolo[5,4-c]pyridine-2-carboxamide; Homo sapiens [Pinto 2010]
- N-[(3S)-1-(1-amino-2,3-dihydro-1H-inden-5-yl)-2-oxopyrrolidin-3-yl]-6-chloronaphthalene-2-sulfonamide; Homo sapiens [Young 2011]
- N-[(3S)-1-[(1,6-diaminoisoquinolin-7-yl)methyl]-2-oxopyrrolidin-3-yl]thieno[3,2-b]pyridine-2-sulfonamide; Homo sapiens [Pinto 2010]
- N-[(3S)-1-[(1-aminoisoquinolin-7-yl)methyl]-2-oxopyrrolidin-3-yl]-7-methoxynaphthalene-2-sulfonamide; Homo sapiens [Pinto 2010]
- N-[(3S)-1-[(1-aminoisoquinolin-7-yl)methyl]-2-oxopyrrolidin-3-yl]thieno[3,2-b]pyridine-2-sulfonamide; Homo sapiens [Pinto 2010]
- N-[(3S)-2-oxo-1-(1,2,3,4-tetrahydroisoquinolin-6-yl)pyrrolidin-3-yl]-1H-indole-6-sulfonamide; Homo sapiens [Watson 2011]
- N-[(3S)-2-oxo-1-[4-(pyrrolidin-2-yl)phenyl]pyrrolidin-3-yl]-1H-indole-6-sulfonamide; Homo sapiens [Young 2011]
- N-[(6-chloronaphthalen-2-yl)sulfonyl]-N-[1-[3-fluoro-2'-(methoxysulfinyl)biphenyl-4-yl]-2-oxopiperidin-3-yl]glycine; Homo sapiens [Smallheer 2008]
- N-[(6-chlorothieno[2,3-b]pyridin-2-yl)sulfonyl]-N-[2-oxo-1-[4-(2-oxopyridin-1(2H)-yl)phenyl]piperidin-3-yl]glycine; Homo sapiens [Smallheer 2008]
- N-[1-[[(5-chloro-1H-indol-2-yl)carbonyl]amino]-4-(dimethylamino)-4-oxobutan-2-yl]-5-methyl-4,5,6,7-tetrahydro[1,3]thiazolo[5,4-c]pyridine-2-carboxamide; Homo sapiens [Yoshikawa 2011]
- N-[2-([[4-(aminomethyl)cyclohexyl]methyl]amino)-2-oxo-1-phenylethyl]-3-carbamimidoylbenzamide; Homo sapiens [Pinto 2010]
- N-[2-([[4-(aminomethyl)cyclohexyl]methyl]amino)-2-oxoethyl]-3-carbamimidoylbenzamide; Homo sapiens [Pinto 2010]
- N-[2-[(4-chlorophenyl)carbamoyl]-4-methoxyphenoxy]benzene-1,4-dicarboxamide; Homo sapiens [de Candia 2009a]
- N-[2-[(4-methoxybenzoyl)amino]phenyl]-1-(pyridin-4-yl)piperidine-4-carboxamide; Homo sapiens [Pinto 2010]
- N-[2-[(4-tert-butylbenzoyl)amino]phenyl]-3-carbamimidoylbenzamide; Homo sapiens [Pinto 2010]
- N-[2-[(5-chloropyridin-2-yl)carbamoyl]phenyl]-2'-sulfamoylbiphenyl-4-carboxamide; Homo sapiens [Pinto 2010]
- N-[2-[[(5-chloro-1H-indol-2-yl)carbonyl]amino]-5-(dimethylcarbamoyl)phenyl]-5-methyl-4,5,6,7-tetrahydro[1,3]thiazolo[5,4-c]pyridine-2-carboxamide; Homo sapiens [Yoshikawa 2011]
- N-[3-(benzyloxy)phenyl]piperidine-3-carboxamide (slight inhibition); Homo sapiens [de Candia 2009b]
- N-[3-(benzyloxy)phenyl]piperidine-4-carboxamide (slight inhibition); Homo sapiens [de Candia 2009b]
- N-[3-(biphenyl-4-ylmethoxy)phenyl]-1-carbamimidoylpiperidine-3-carboxamide; Homo sapiens [de Candia 2009b]
- N-[3-(biphenyl-4-ylmethoxy)phenyl]-1-carbamimidoylpiperidine-4-carboxamide; Homo sapiens [de Candia 2009b]
- N-[3-(biphenyl-4-ylmethoxy)phenyl]piperidine-3-carboxamide; Homo sapiens [de Candia 2009b]
- N-[3-(biphenyl-4-ylmethoxy)phenyl]piperidine-4-carboxamide; Homo sapiens [de Candia 2009b]
- N-[3-[(2',3'-difluorobiphenyl-4-yl)methoxy]phenyl]piperidine-4-carboxamide; Homo sapiens [de Candia 2009b]
- N-[3-[(2',4',6'-trifluorobiphenyl-4-yl)methoxy]phenyl]piperidine-4-carboxamide; Homo sapiens [de Candia 2009b]
- N-[3-[(2',4'-difluorobiphenyl-4-yl)methoxy]phenyl]piperidine-4-carboxamide; Homo sapiens [de Candia 2009b]
- N-[3-[(2',5'-difluorobiphenyl-4-yl)methoxy]phenyl]piperidine-4-carboxamide; Homo sapiens [de Candia 2009b]
- N-[3-[(2',6'-difluorobiphenyl-4-yl)methoxy]phenyl]piperidine-4-carboxamide; Homo sapiens [de Candia 2009b]
- N-[3-[(2'-fluorobiphenyl-4-yl)methoxy]phenyl]piperidine-4-carboxamide; Homo sapiens [de Candia 2009b]
- N-[3-[(3',4',5'-trifluorobiphenyl-4-yl)methoxy]phenyl]piperidine-4-carboxamide; Homo sapiens [de Candia 2009b]
- N-[3-[(3',5'-difluorobiphenyl-4-yl)methoxy]phenyl]piperidine-4-carboxamide; Homo sapiens [de Candia 2009b]
- N-[3-[(3'-fluorobiphenyl-4-yl)methoxy]phenyl]piperidine-4-carboxamide; Homo sapiens [de Candia 2009b]
- N-[3-[(4'-fluorobiphenyl-4-yl)methoxy]phenyl]piperidine-4-carboxamide; Homo sapiens [de Candia 2009b]
- N-[3-[(4-fluorobenzyl)oxy]phenyl]piperidine-3-carboxamide; Homo sapiens [de Candia 2009b]
- N-[3-[(4-fluorobenzyl)oxy]phenyl]piperidine-4-carboxamide (slight inhibition); Homo sapiens [de Candia 2009b]
- N-[3-[6-[2'-[(dimethylamino)methyl]biphenyl-4-yl]-7-oxo-3-(trifluoromethyl)-4,5,6,7-tetrahydro-1H-pyrazolo[3,4-c]pyridin-1-yl]phenyl]acetamide; Homo sapiens [Pinto 2006]
- N-[3-fluoro-2'-(methylsulfonyl)biphenyl-4-yl]-1-[3-(5-methylidene-4,5-dihydro-1H-1,2,4-triazol-3-yl)phenyl]-3-(trifluoromethyl)-1H-pyrazole-5-carboxamide; Homo sapiens [Quan 2010]
- N-[3-fluoro-2'-(methylsulfonyl)biphenyl-4-yl]-1-[3-[(glycylamino)methyl]phenyl]-3-(trifluoromethyl)-1H-pyrazole-5-carboxamide; Homo sapiens [Quan 2010]
- N-[4-(biphenyl-4-ylmethoxy)phenyl]piperidine-3-carboxamide (slight inhibition); Homo sapiens [de Candia 2009b]
- N-[4-(biphenyl-4-ylmethoxy)phenyl]piperidine-4-carboxamide; Homo sapiens [de Candia 2009b]
- N-[4-(dimethylamino)phenyl]-2-{[4-(4-methyl-1,4-diazepan-1-yl)benzoyl]amino}benzamide (24% inhibition at 0.00136 mM); Homo sapiens [Ishihara 2015]
- N-[4-(N,N-dimethylcarbamimidoyl)-2-fluorophenyl]-1-(3-fluoronaphthalen-2-yl)-3-(trifluoromethyl)-1H-pyrazole-5-carboxamide; Homo sapiens [Pinto 2010]
- N-[4-[(4-fluorobenzyl)oxy]phenyl]piperidine-3-carboxamide (slight inhibition); Homo sapiens [de Candia 2009b]
- N-[4-[(4-fluorobenzyl)oxy]phenyl]piperidine-4-carboxamide (slight inhibition); Homo sapiens [de Candia 2009b]
- N-[4-[2-(2-[[1-(2-fluorobenzoyl)piperidin-4-yl]oxy]phenyl)-2-oxoethyl]pyridin-3-yl]-4-methoxybenzamide; Homo sapiens [de Candia 2009a]
- N-[4-chloro-2-[(5-chloropyridin-2-yl)carbamoyl]-6-hydroxyphenyl]-3-methyl-2,3,4,5-tetrahydro-1H-3-benzazepine-7-carboxamide; Homo sapiens [de Candia 2009a]
- N-[4-chloro-2-[(5-chloropyridin-2-yl)carbamoyl]phenyl]-2'-[(dimethylamino)methyl]biphenyl-4-carboxamide; Homo sapiens [Pinto 2010]
- N-benzyloxycarbonyl-D,L-3-amidinophenylalanine piperidine; Bos taurus [Sperl 2000]
- N-methyl-N-[(3S)-2-oxo-1-(1H-pyrrolo[2,3-c]pyridin-2-ylmethyl)pyrrolidin-3-yl]thieno[3,2-b]pyridine-2-sulfonamide; Homo sapiens [Pinto 2010]
- N-tert-butyloxycarbonyl-D,L-3-amidinophenylalanine methyl ester; Bos taurus [Sperl 2000]
- N1-(4-bromophenyl)-3-methoxy-N2-(2-methyl-1,2,3,4-tetrahydroisoquinolin-6-yl)azetidine-1,2-dicarboxamide; Homo sapiens [de Candia 2009a]
- N2,N2-dimethyl-N5-[[(2-methyl-1-benzofuran-5-yl)amino]([2-oxo-1-[2-oxo-2-(pyrrolidin-1-yl)ethyl]azepan-3-yl]amino)methylidene]pyridine-2,5-dicarboxamide; Homo sapiens [Pinto 2010]
- N2-(benzylsulfonyl)-D-arginyl-N-[(2S)-5-carbamimidamido-1-hydroxypentan-2-yl]glycinamide; Homo sapiens [Pinto 2010]
- N2-[(4-chlorophenyl)carbamoyl]-N-[4-(1-methyl-4,5-dihydro-1H-imidazol-2-yl)phenyl]glycinamide; Homo sapiens [de Candia 2009a]
- N2-[(4-chlorophenyl)carbamoyl]-N-[4-(3-oxomorpholin-4-yl)phenyl]-D-norvalinamide; Homo sapiens [Pinto 2010]
- N2-[(4-chlorophenyl)carbamoyl]-N-[4-(3-oxomorpholin-4-yl)phenyl]norvalinamide; Homo sapiens [Pinto 2010]
- N2-[(4-chlorophenyl)carbamoyl]-N2-(cyclopropylmethyl)-N-[2-fluoro-4-(2-oxopyridin-1(2H)-yl)phenyl]glycinamide; Homo sapiens [Pinto 2010]
- N2-[(4-chlorophenyl)carbamoyl]-N2-(cyclopropylmethyl)-N-[3-fluoro-2'-(methylsulfonyl)biphenyl-4-yl]glycinamide; Homo sapiens [Pinto 2010]
- N2-[(6-chloronaphthalen-2-yl)sulfonyl]-N-[2-(dimethylamino)ethyl]-N2-[1-[2-fluoro-4-(2-oxopiperidin-1-yl)phenyl]-2-oxopiperidin-3-yl]-N-methylglycinamide; Homo sapiens [Smallheer 2008]
- N2-[(6-chloronaphthalen-2-yl)sulfonyl]-N-[2-(dimethylamino)ethyl]-N2-[1-[2-fluoro-4-(2-oxopyridin-1(2H)-yl)phenyl]-2-oxopiperidin-3-yl]-N-methylglycinamide; Homo sapiens [Smallheer 2008]
- N2-[(6-chlorothieno[2,3-b]pyridin-2-yl)sulfonyl]-N-[2-(dimethylamino)ethyl]-N2-[1-[2-fluoro-4-(2-oxopyridin-1(2H)-yl)phenyl]-2-oxopiperidin-3-yl]-N-methylglycinamide; Homo sapiens [Smallheer 2008]
- N2-[(6-chlorothieno[2,3-b]pyridin-2-yl)sulfonyl]-N2-[1-[2-fluoro-4-(2-oxopyridin-1(2H)-yl)phenyl]-2-oxopiperidin-3-yl]-N-methylglycinamide; Homo sapiens [Smallheer 2008]
- N2-[(6-chlorothieno[2,3-b]pyridin-2-yl)sulfonyl]-N2-[2-oxo-1-[4-(2-oxopyridin-1(2H)-yl)phenyl]piperidin-3-yl]glycinamide; Homo sapiens [Smallheer 2008]
- N24R (peptide comprising amino acids 307-348 of the factor Va heavy chain, binds to membrane-bound factor Xa and inhibits its activity); Homo sapiens [Kalafatis 2002]
- N5-(5-chloropyridin-2-yl)-N4-[4-(2-imino-1,3-oxazolidin-3-yl)phenyl]-2-methyl-1,3-thiazole-4,5-dicarboxamide; Homo sapiens [de Candia 2009a]
- Nalpha-4'-amidinobenzensulfonyl-glycyl-D,L-4-amimidinophenylalanine ethyl ester; Bos taurus [Sperl 2000]
- Nalpha-tosylglycyl-D,L-3-amidinophenylalanine alkyl ester; Bos taurus [Sperl 2000]
- nematode anticoagulant protein c2 (i.e. NAPc2, binds either to factor X or factor Xa, tight binding, competitive, binds to a macromolecular substrate binding, exosite site of human prothrombinase complex, recombinantly expressed in Pichia pastoris and purified, inhibition kinetics); Homo sapiens [Buddai 2002]
- NH2-RCRFGYR-OH (i.e. ESP, small peptide derived from protein inhibitor eisenstasin. ESP exhibits a high level of factor Xa inhibition in chromogenic peptide substrate assays and inhibits proteinase-activated receptor 2-mediated factor Xa activation resulting in significant reduction of endothelial nitric oxide); Homo sapiens [Joo 2009]
- Nodipecten nodosus HS-like glycosaminoglycan (extracted from the mollusk and fractionated by ethanol precipitation, resists degradation with heparinase I but is cleaved by nitrous acid, structure analysis. It shows an anticoagulant activity of 36 IU/mg and inhibits factor Xa with a IC50 of 835 ng/ml in the presence of antithrombin. Exhibits no bleeding effect, or induction factor XIIa-mediated kallikrein activity, or toxic effect on fibroblast cells); Homo sapiens [Gomes 2010]
- octamixaban (i.e. FXV-673, a potent, reversible and direct FXa inhibitor); Homo sapiens [Pinto 2010]
- otamixaban (i.e. FXV-673); Homo sapiens [de Candia 2009a]
- otamixaban (requires system administration); Homo sapiens [Imberti 2009]
- p-amidinophenylmethanesulfonyl fluoride; Bos taurus [Robinson 1980]
- p-nitrophenylguanidinobenzoate; Bos taurus [Robinson 1980]
- PD0313052 (i.e. [(2R, 6S)-2-(5-carbamimidoyl-2-hydroxy-phenyl)-4-[5-(2,6-dimethyl-piperidin-1-yl)-pentyl]-3-oxo-3,4-dihydro-quinoxaline-6-carboxylic acid]); Homo sapiens [Gould 2006]
- PD0313052 (slow, tight-binding mechanism, factor Xa; slow, tight-binding mechanism, prothrombinase); Homo sapiens [Gould 2005]
- pefabloc; Homo sapiens [Toso 2008]
- phenylmethanesulfonyl fluoride; Bos taurus [Elmore 1973, Fujikawa 1972]

References:
[Robinson 1980] Robinson, D.J.; Furie, B.; Furie, B.C.; Bing, D.H. Active site of bovine factor Xa. Characterization using substituted benzamidines as competitive inhibitors and affinity-labeling reagents (1980), J. Biol. Chem., 255, 2014-2021.
[Elmore 1973] Elmore, D.T. The enzymic properties of thrombin and factor Xa (1973), Biochem. Soc. Trans., 1, 1191-1194.
[Fujikawa 1972] Fujikawa, K.; Legaz, M.E.; Davie, E.W. Bovine factor X 1 (Stuart factor). Mechanism of activation by protein from Russell s viper venom (1972), Biochemistry, 11, 4892-4899.
[Kalafatis 2002] Kalafatis, M.; Beck, D.O. Identification of a binding site for blood coagulation factor Xa on the heavy chain of factor Va. Amino acid residues 323-331 of factor V represent an interactive site for activated factor X (2002), Biochemistry, 41, 12715-12728.
[Sperl 2000] Sperl, S.; Bergner, A.; Sturzebecher, J.; Magdolen, V.; Bode, W.; Moroder, L. Urethanyl-3-amidinophenylalanine derivatives as inhibitors of factor Xa. X-ray crystal structure of a trypsin/inhibitor complex and modeling studies (2000), Biol. Chem., 381, 321-329.
[Buddai 2002] Buddai, S.K.; Toulokhonova, L.; Bergum, P.W.; Vlasuk, G.P.; Krishnaswamy, S. Nematode anticoagulant protein c2 reveals a site on factor Xa that is important for macromolecular substrate binding to human prothrombinase (2002), J. Biol. Chem., 277, 26689-26698.
[Gould 2005] Gould, W.R.; Cladera, E.; Harris, M.S.; Zhang, E.; Narasimhan, L.; Thorn, J.M.; Leadley, R.J. Co-crystal structure and inhibition of factor Xa by PD0313052 identifies structurally stabilized active site residues of factor Xa and prothrombinase (2005), Biochemistry, 44, 9280-9289.
[Fevig 2006] Fevig, J.M.; Cacciola, J.; Buriak, J.; Rossi, K.A.; Knabb, R.M.; Luettgen, J.M.; Wong, P.C.; Bai, S.A.; Wexler, R.R.; Lam, P.Y. Preparation of 1-(4-methoxyphenyl)-1H-pyrazolo[4,3-d]pyrimidin-7(6H)-ones as potent, selective and bioavailable inhibitors of coagulation factor Xa (2006), Bioorg. Med. Chem. Lett., 16, 3755-3760.
[Pinto 2006] Pinto, D.J.; Galemmo, R.A.; Quan, M.L.; Orwat, M.J.; Clark, C.; Li, R.; Wells, B.; Woerner, F.; Alexander, R.S.; Rossi, K.A.; Smallwood, A.; Wong, P.C.; Luettgen, J.M.; Rendina, A.R.; Knabb, R.M.; He, K.; Wexler, R.R.; Lam, P.Y. Discovery of potent, efficacious, and orally bioavailable inhibitors of blood coagulation factor Xa with neutral P1 moieties (2006), Bioorg. Med. Chem. Lett., 16, 5584-5589.
[Nagata 2007] Nagata, T.; Yoshino, T.; Haginoya, N.; Yoshikawa, K.; Isobe, Y.; Furugohri, T.; Kanno, H. Cycloalkanediamine derivatives as novel blood coagulation factor Xa inhibitors (2007), Bioorg. Med. Chem. Lett., 17, 4683-4688.
[Smallheer 2008] Smallheer, J.M.; Wang, S.; Laws, M.L.; Nakajima, S.; Hu, Z.; Han, W.; Jacobson, I.; Luettgen, J.M.; Rossi, K.A.; Rendina, A.R.; Knabb, R.M.; Wexler, R.R.; Lam, P.Y.; Quan, M.L. Sulfonamidolactam inhibitors of coagulation factor Xa (2008), Bioorg. Med. Chem. Lett., 18, 2428-2433.
[Gould 2006] Gould, W.R.; McClanahan, T.B.; Welch, K.M.; Baxi, S.M.; Saiya-Cork, K.; Chi, L.; Johnson, T.R.; Leadley, R.J. Inhibitors of blood coagulation factors Xa and IIa synergize to reduce thrombus weight and thrombin generation in vivo and in vitro (2006), J. Thromb. Haemost., 4, 834-841.
[Joo 2009] Joo, S.S.; Won, T.J.; Kim, J.S.; Yoo, Y.M.; Tak, E.S.; Park, S.Y.; Park, H.Y.; Hwang, K.W.; Park, S.C.; Lee, D.I. Inhibition of coagulation activation and inflammation by a novel Factor Xa inhibitor synthesized from the earthworm Eisenia andrei (2009), Biol. Pharm. Bull., 32, 253-258.
[Nagata 2008] Nagata, T.; Nagamochi, M.; Kobayashi, S.; Komoriya, S.; Yoshino, T.; Kanno, H. Stereoselective synthesis and biological evaluation of 3,4-diaminocyclohexanecarboxylic acid derivatives as factor Xa inhibitors (2008), Bioorg. Med. Chem. Lett., 18, 4587-4592.
[Nagata 2009] Nagata, T.; Yoshino, T.; Haginoya, N.; Yoshikawa, K.; Nagamochi, M.; Kobayashi, S.; Komoriya, S.; Yokomizo, A.; Muto, R.; Yamaguchi, M.; Osanai, K.; Suzuki, M.; Kanno, H. Discovery of N-[(1R,2S,5S)-2-{[(5-chloroindol-2-yl)carbonyl]amino}-5-(dimethylcarbamoyl)cyclohexyl]-5-methyl-4,5,6,7-tetrahydrothiazolo[5,4-c]pyridine-2-carboxamide hydrochloride: a novel, potent and orally active direct inhibitor of factor Xa (2009), Bioorg. Med. Chem., 17, 1193-1206.
[Toso 2008] Toso, R.; Zhu, H.; Camire, R.M. The conformational switch from the factor X zymogen to protease state mediates exosite expression and prothrombinase assembly (2008), J. Biol. Chem., 283, 18627-18635.
[Furugohri 2008] Furugohri, T.; Isobe, K.; Honda, Y.; Kamisato-Matsumoto, C.; Sugiyama, N.; Nagahara, T.; Morishima, Y.; Shibano, T. DU-176b, a potent and orally active factor Xa inhibitor: in vitro and in vivo pharmacological profiles (2008), J. Thromb. Haemost., 6, 1542-1549.
[Quan 2010] Quan, M.L.; Pinto, D.J.; Rossi, K.A.; Sheriff, S.; Alexander, R.S.; Amparo, E.; Kish, K.; Knabb, R.M.; Luettgen, J.M.; Morin, P.; Smallwood, A.; Woerner, F.J.; Wexler, R.R. Phenyltriazolinones as potent factor Xa inhibitors (2010), Bioorg. Med. Chem. Lett., 20, 1373-1377.
[de Candia 2009a] de Candia, M.; Lopopolo, G.; Altomare, C. Novel factor Xa inhibitors: a patent review (2009), Expert Opin. Ther. Pat., 19, 1535-1580.
[Imberti 2009] Imberti, D.; DallAsta, C.; Pierfranceschi, M.G. Oral factor Xa inhibitors for thromboprophylaxis in major orthopedic surgery: a review (2009), Intern. Emerg. Med., 4, 471-477.
[Gomes 2010] Gomes, A.M.; Kozlowski, E.O.; Pomin, V.H.; de Barros, C.M.; Zaganeli, J.L.; Pavao, M.S. Unique extracellular matrix heparan sulfate from the bivalve Nodipecten nodosus (Linnaeus, 1758) safely inhibits arterial thrombosis after photochemically induced endothelial lesion (2010), J. Biol. Chem., 285, 7312-7323.
[de Candia 2009b] de Candia, M.; Liantonio, F.; Carotti, A.; De Cristofaro, R.; Altomare, C. Fluorinated benzyloxyphenyl piperidine-4-carboxamides with dual function against thrombosis: inhibitors of factor Xa and platelet aggregation (2009), J. Med. Chem., 52, 1018-1028.
[Young 2011] Young, R.J.; Adams, C.; Blows, M.; Brown, D.; Burns-Kurtis, C.L.; Chan, C.; Chaudry, L.; Convery, M.A.; Davies, D.E.; Exall, A.M.; Foster, G.; Harling, J.D.; Hortense, E.; Irvine, S.; Irving, W.R.; Jackson, S.; Kleanthous, S.; Pateman, A.J.; Patikis, A.N.; Roethka, T.J.; Senger, S.; Stelman, G.J.; Toomey, J.R. Structure and property based design of factor Xa inhibitors: pyrrolidin-2-ones with aminoindane and phenylpyrrolidine P4 motifs (2011), Bioorg. Med. Chem. Lett., 21, 1582-1587.
[Watson 2011] Watson, N.S.; Adams, C.; Belton, D.; Brown, D.; Burns-Kurtis, C.L.; Chaudry, L.; Chan, C.; Convery, M.A.; Davies, D.E.; Exall, A.M.; Harling, J.D.; Irvine, S.; Irving, W.R.; Kleanthous, S.; McLay, I.M.; Pateman, A.J.; Patikis, A.N.; Roethke, T.J.; Senger, S.; Stelman, G.J.; Toomey, J.R.; West, R.I.; Whittaker, C. The discovery of potent and long-acting oral factor Xa inhibitors with tetrahydroisoquinoline and benzazepine P4 motifs (2011), Bioorg. Med. Chem. Lett., 21, 1588-1592.
[Yoshikawa 2011] Yoshikawa, K.; Yoshino, T.; Yokomizo, Y.; Uoto, K.; Naito, H.; Kawakami, K.; Mochizuki, A.; Nagata, T.; Suzuki, M.; Kanno, H.; Takemura, M.; Ohta, T. Design, synthesis and SAR of novel ethylenediamine and phenylenediamine derivatives as factor Xa inhibitors (2011), Bioorg. Med. Chem. Lett., 21, 2133-2140.
[Pinto 2010] Pinto, D.; Smallheer, J.; Cheney, D.; Knabb, R.; Wexler, R. Factor Xa inhibitors: Next-generation antithrombotic agents (2010), J. Med. Chem., 53, 6243-6274.
[Ishihara 2015] Ishihara, T.; Koga, Y.; Iwatsuki, Y.; Hirayama, F. Identification of potent orally active factor Xa inhibitors based on conjugation strategy and application of predictable fragment recommender system (2015), Bioorg. Med. Chem., 23, 277-289.
[Yang 2015] Yang, J.; Su, G.; Ren, Y.; Chen, Y. Synthesis of 3,4-diaminobenzoyl derivatives as factor Xa inhibitors (2015), Eur. J. Med. Chem., 101, 41-51 .
[Ilin 2019] Ilin, I.; Lipets, E.; Sulimov, A.; Kutov, D.; Shikhaliev, K.; Potapov, A.; Krysin, M.; Zubkov, F.; Sapronova, L.; Ataullakhanov, F.; Sulimov, V. New factor Xa inhibitors based on 1,2,3,4-tetrahydroquinoline developed by molecular modelling (2019), J. Mol. Graph. Model., 89, 215-224 .